Rab effector Noc2 (gene RPH3AL, UniProt Q9UNE2, HMDBP08564, locus 17p13.3); also called No C2 domains protein, Rabphilin-3A-like protein

Organism: Homo sapiens
Location: Cytoplasm; Cytoplasmic vesicle; secretory vesicle membrane
General function: Involved in Rab GTPase binding
Specific function: Rab GTPase effector involved in the late steps of regulated exocytosis, both in endocrine and exocrine cells. Acts as a potential RAB3B effector protein in epithelial cells
Domains: RPH3A_effector (PF02318)

Associated metabolites
Guanosine triphosphate

Gene Ontology
Function: cation binding; nucleoside-triphosphatase regulator activity; gtpase regulator activity; small gtpase regulator activity; enzyme regulator activity; rab gtpase binding; transition metal ion binding; ion binding; metal ion binding; binding; zinc ion binding
Process: intracellular protein transport; protein transport; transport; establishment of localization

References
PMID 14702039, PMID 15489334, PMID 10395805, PMID 15003533